Regulon: CadR-PbrR regulon
Species: Brucella melitensis 16M
Database: RegPrecise 3
Biological process: Lead resistance; Cadmium resistance
Effector: Lead ion, (Pb2+); Cadmium, ion (Cd2+)
Regulator family: MerR
Regulator locus tag: BMEI0054
Regulog: CadR-PbrR - Rhizobiales
Regulator type: Transcription factor
Regulation mode: activator
Size: 1 genes in 1 operons
Method: comparative genomics reconstruction; positions are relative to the first gene's start codon

Regulated operons:
- cadA. Site: CTCCTCTAGTTACTAGAGGAT at -63 (score 6.3). Genes: cadA (BMEI0053): Lead, cadmium, zinc and mercury transporting ATPase (EC 3.6.3.3).
